Caption: Pathway view heatmap of saikosaponins and abscisic acid and candidate gene expressions in B. chinense treated with two-factor (drought and temperature) combined stress
Paper: Combined drought and high temperature stress enhances saikosaponin biosynthesis in Bupleurum Chinense through multi-level regulatory mechanisms. Linlin Yang, et al. BMC Plant Biol. 2026;26(NA). PMC12836868, F8
Pathway figure: Pathway view heatmap of saikosaponins and abscisic acid and candidate gene expressions in B
